phenylpropanoids methylation (ice plant)

Organisms with evidence: Mesembryanthemum crystallinum, Oryza sativa Japonica Group, Solanum habrochaites, Catharanthus roseus, Chrysosplenium americanum, Arabidopsis thaliana, Glycine max, Fragaria x ananassa, Populus trichocarpa, Rosa chinensis, Capsicum chinense, Coffea canephora
Source: MetaCyc

Identifier: PWY-7498
Pathway class: Metabolic Clusters; Phenylpropanoid Derivative Biosynthesis
Expected taxonomic range: Viridiplantae
Expected taxonomic range: Viridiplantae

Steps:
1. S-adenosyl-L-methionine + myricetin => H+ + laricitrin + S-adenosyl-L-homocysteine (EC 2.1.1.267; RXN-8451)
   enzyme: myricetin 3'-O-methyltransferase [Mesembryanthemum crystallinum], encoded by PFOMT (Q6YI95); activated by Zn2+, Ca2+, Co2+, Mg2+; inhibited by Cu2+
   enzyme: myricetin 3'-O-methyltransferase [Oryza sativa], encoded by ROMT-9 (Os08g0157500)
   enzyme: myricetin 3'-O-methyltransferase [Oryza sativa], encoded by ROMT-15 (Os08g0498100); cofactors: Mg2+
   enzyme: myricetin 3'-O-methyltransferase [Solanum habrochaites], encoded by MOMT1 (F2YTN4)
   enzyme: myricetin O-methyltransferase [Catharanthus roseus], encoded by CrOMT2 (Q8GSN1)
2. S-adenosyl-L-methionine + laricitrin => syringetin + S-adenosyl-L-homocysteine + H+ (EC 2.1.1.267; RXN-8452)
   enzyme: laricitrin 5'-O-methyltransferase [Solanum habrochaites], encoded by MOMT1 (F2YTN4)
   enzyme: laricitrin 5'-O-methyltransferase [Oryza sativa], encoded by ROMT-15 (Os08g0498100); cofactors: Mg2+
   enzyme: laricitrin 5'-O-methyltransferase [Mesembryanthemum crystallinum], encoded by PFOMT (Q6YI95); activated by Zn2+, Ca2+, Co2+, Mg2+; inhibited by Cu2+
   enzyme: laricitrin O-methyltransferase [Catharanthus roseus], encoded by CrOMT2 (Q8GSN1)
3. S-adenosyl-L-methionine + gossypetin => H+ + S-adenosyl-L-homocysteine + 3,3',4',5,7-pentahydroxy-8-methoxyflavone (EC 2.1.1.88; 2.1.1.88-RXN)
   enzyme: gossypetin 8-O-methyltransferase [Mesembryanthemum crystallinum], encoded by PFOMT (Q6YI95); activated by Zn2+, Co2+, Ca2+, Mg2+; inhibited by Cu2+
   enzyme: gossypetin 8-O-methyltransferase, gene not recorded (protein 8-hydroxyflavonol 8-O-methyltransferase); activated by Mg2+; inhibited by EDTA
4. S-adenosyl-L-methionine + 3,3',4',5,7-pentahydroxy-8-methoxyflavone => gossypetin 3',8-dimethyl ether + S-adenosyl-L-homocysteine + H+ (EC 2.1.1.-; RXN-15536)
   enzyme: gossypetin 8-methyl ester 3'-O-methyltransferase [Mesembryanthemum crystallinum], encoded by PFOMT (Q6YI95); activated by Co2+, Mg2+, Ca2+, Zn2+; inhibited by Cu2+
5. S-adenosyl-L-methionine + quercetagetin => patuletin + S-adenosyl-L-homocysteine + H+ (EC 2.1.1.-; RXN-13900)
   enzyme: quercetagetin 6O-methyltransferase [Mesembryanthemum crystallinum], encoded by PFOMT (Q6YI95); activated by Mg2+, Co2+, Zn2+, Ca2+; inhibited by Cu2+
   enzyme: quercetagetin 6-O-methyltransferase, gene not recorded (protein flavonol 6-O-methyltransferase)
6. S-adenosyl-L-methionine + patuletin => quercetagetin 3',6-dimethyl ether + S-adenosyl-L-homocysteine + H+ (EC 2.1.1.-; RXN-15534)
   enzyme: patuletin 3'-O-methyltransferase [Mesembryanthemum crystallinum], encoded by PFOMT (Q6YI95); activated by Zn2+, Co2+, Mg2+, Ca2+; inhibited by Cu2+
7. S-adenosyl-L-methionine + quercetin => H+ + isorhamnetin + S-adenosyl-L-homocysteine (EC 2.1.1.42; RXN-8262)
   enzyme: quercetin 3'-O-methyltransferase [Oryza sativa], encoded by ROMT-15 (Os08g0498100); cofactors: Mg2+
   enzyme: quercetin 3'-O-methyltransferase, gene not recorded (protein flavonol 3'-O-methyltransferase)
   enzyme: quercetin 3'-O-methyltransferase [Solanum habrochaites], encoded by MOMT1 (F2YTN4)
   enzyme: quercetin 3'-O-methyltransferase, gene not recorded; inhibited by p-chloromercuribenzoate, Ni2+
   enzyme: quercetin 3'-O-methyltransferase [Chrysosplenium americanum], encoded by OMT2 (Q42653), OMT1
   enzyme: quercetin 3'-O-methyltransferase [Arabidopsis thaliana], encoded by CCoAOMT7 (At4g26220); cofactors: Mg2+
   enzyme: quercetin 3'-O-methyltransferase [Oryza sativa], encoded by ROMT-9 (Os08g0157500)
   enzyme: quercetin 3'-O-methyltransferase [Mesembryanthemum crystallinum], encoded by PFOMT (Q6YI95); activated by Co2+, Mg2+, Ca2+, Zn2+; inhibited by Cu2+
   enzyme: quercetin 3'-O-methyltransferase [Arabidopsis thaliana], encoded by OMT1
   enzyme: quercetin 3'-O-methyltransferase [Glycine max], encoded by SOMT-9 (SOMT-9)
8. S-adenosyl-L-methionine + trans-caffeate => H+ + ferulate + S-adenosyl-L-homocysteine (EC 2.1.1.68; RXN-1104)
   enzyme: caffeate O-methyltransferase [Fragaria x ananassa], encoded by FaOMT (Q9M602)
   enzyme: caffeate 3-O-methyltransferase [Populus trichocarpa], encoded by COMT2 (C6FFB6), COMT1 (A9P830)
   enzyme: caffeate o-methyltransferase, gene not recorded
   enzyme: caffeate 3-O-methyltransferase [Mesembryanthemum crystallinum], encoded by PFOMT (Q6YI95); activated by Zn2+, Ca2+, Co2+, Mg2+; inhibited by Cu2+
   enzyme: caffeate O-methyltransferase [Rosa chinensis], encoded by RcOMT3 (Q7X9I9)
   enzyme: caffeate o-methyltransferase [Arabidopsis thaliana], encoded by OMT1
9. S-adenosyl-L-methionine + 1-O-caffeoyl-β-D-glucose => 1-O-feruloyl-β-D-glucose + S-adenosyl-L-homocysteine + H+ (EC 2.1.1.-; RXN-15537)
   enzyme: caffeoylglucose 3-O-methyltransferase [Mesembryanthemum crystallinum], encoded by PFOMT (Q6YI95); activated by Ca2+, Mg2+, Zn2+, Co2+; inhibited by Cu2+
10. S-adenosyl-L-methionine + (E)-caffeoyl-CoA => H+ + feruloyl-CoA + S-adenosyl-L-homocysteine (EC 2.1.1.104; CAFFEOYL-COA-O-METHYLTRANSFERASE-RXN)
   enzyme: caffeoyl-CoA O-methyltransferase [Arabidopsis thaliana], encoded by CCOAOMT1 (At4g34050), TSM1 (At1g67990)
   enzyme: caffeoyl-CoA-O-methyltransferase [Capsicum chinense], encoded by CCoAOMT (O81646)
   enzyme: caffeoyl-CoA O-methyltransferase [Arabidopsis thaliana], encoded by CCoAOMT7 (At4g26220); cofactors: Mg2+
   enzyme: caffeoyl-CoA 3-O-methyltransferase [Mesembryanthemum crystallinum], encoded by PFOMT (Q6YI95); activated by Zn2+, Ca2+, Mg2+, Co2+; inhibited by Cu2+
   enzyme: caffeoyl-CoA O-methyltransferase [Oryza sativa], encoded by ROMT-15 (Os08g0498100); cofactors: Mg2+
   enzyme: caffeoyl-CoA 3-O methyltransferase [Coffea canephora], encoded by CCoAOMT1 (A4ZKM6)

Genes (17): PFOMT, ROMT-9, ROMT-15, MOMT1, CrOMT2, OMT2, CCoAOMT7, OMT1, SOMT-9, FaOMT, COMT2, RcOMT3, COMT1, CCOAOMT1, TSM1, CCoAOMT, CCoAOMT1
